beta-mannan degradation locus of Roseburia intestinalis (PUL0001)

Experimentally studied polysaccharide utilization locus (dbCAN-PUL).
Substrate: beta-mannan
Direction: degradation
Organism: Roseburia intestinalis
Genome: NZ_GG692714.1, 156723-175880
Loci: ROSINTL182_05469-ROSINTL182_05483
Evidence: RNA-Seq, substrate binding assay, enzyme activity assay, mass spectrometry
PMID: 30796211
CAZyme families: CE17|CBM35inCE17,CE2,GH1,GH113,GH130_1,GH130_2,GH36
Paper: The human gut Firmicute Roseburia intestinalis is a primary degrader of dietary beta-mannans. 30796211, Nat Commun. 2019 Feb 22;10(1):905. doi: 10.1038/s41467-019-08812-y.

beta-Mannans are plant cell wall polysaccharides that are commonly found in human diets. However, a mechanistic understanding into the key populations that degrade this glycan is absent, especially for the dominant Firmicutes phylum. Here, we show that the prominent butyrate-producing Firmicute Roseburia intestinalis expresses two loci conferring metabolism of beta-mannans. We combine multi-"omic" analyses and detailed biochemical studies to comprehensively characterize loci-encoded proteins that are involved in beta-mannan capturing, importation, de-branching and degradation into monosaccharides. In mixed cultures, R. intestinalis shares the available beta-mannan with Bacteroides ovatus, demonstrating that the apparatus allows coexistence in a competitive environment. In murine experiments, beta-mannan selectively promotes beneficial gut bacteria, exemplified by increased R. intestinalis, and reduction of mucus-degraders. Our findings highlight that R. intestinalis is a primary degrader of this dietary fiber and that this metabolic capacity could be exploited to selectively promote key members of the healthy microbiota using beta-mannan-based therapeutic interventions.

Genes in order:

ROSINTL182_05469 (manA), 1-1569 (-): CAZyme, GH1
ROSINTL182_05470, 1607-2305 (-): CAZyme, GH1
ROSINTL182_05471, 2329-3447 (-): CAZyme, CE17 + CBM35inCE17
ROSINTL182_05472, 3486-3758 (-): CAZyme, CE2
ROSINTL182_05473, 3859-4637 (-): CAZyme, CE2
ROSINTL182_05474, 4731-5753 (-): CAZyme, GH130_2
ROSINTL182_05475, 5836-7029 (-): CAZyme, GH130_1
ROSINTL182_05476, 7058-8287 (-): N-acylglucosamine 2-epimerase
ROSINTL182_05477, 8309-9184 (-): transporter, TC 3.A.1.1.27
ROSINTL182_05478, 9189-10214 (-): transporter, TC 3.A.1.1.23
ROSINTL182_05479, 10265-11734 (-): signal transduction protein, SBP_bac_1
ROSINTL182_05480, 13099-14124 (-): transcription factor, LacI,DBD-SUPERFAMILY + 0036955
ROSINTL182_05481, 14167-16356 (-): CAZyme, GH36
ROSINTL182_05482, 16373-18091 (-): phosphoglucomutase/phosphomannomutase, alpha/beta/alpha domain II
ROSINTL182_05483, 18223-19158 (-): CAZyme, GH113